Possible Homo sapiens genes, matched automatically to the figure's text: MBP, CD4, LAT, LCK, ZAP70, BCL10, KCNA3, FOXP3, CCR7

Caption: Putative mechanisms of the effect of the Kv1. 3 blocker ADWX-1 on TEM cells. ADWX-1 preferentially inhibits CD4+CCR7− TEM subtype cells through two inhibitory pathways; one pathway mediates the transcriptional activation of IL-2 via NF-AT and NF-κB, and the other pathway regulates channel expression by affecting the binding of transcriptional factors to the Kv1.3 promoter via the upstream calcium signaling. This cell selectivity mechanism of ADWX-1 on CD4+CCR7−/CCR7+ cells can be expanded to the activation of CD4+IL-17+/CD4+Foxp3+ cells.
Paper: Selective Inhibition of CCR7− Effector Memory T Cell Activation by a Novel Peptide Targeting Kv1.3 Channel in a Rat Experimental Autoimmune Encephalomyelitis Model. Zhi Li, et al. J Biol Chem. 2012 Aug 24;287(35):29479-29494. PMC3436147, FIGURE 8
Pathway figure: Putative mechanisms of the effect of the Kv1
